Compound: [Methionine synthase]-cob(II)alamin
KEGG compound C06409

## Properties
Formula: C62H89CoN13O14P. C7H8N4O2R2

## Reactions
2 S-Adenosyl-L-methionine + 2 [Methionine synthase]-cob(II)alamin + NADPH + H+ <=> 2 [Methionine synthase]-methylcob(III)alamin + 2 S-Adenosyl-L-homocysteine + NADP+ (R05182, EC 1.16.1.8)

## Pathways
Cobalamin transport and metabolism (map04980)

## Networks
Cobalamin transport and metabolism (nt06538)

## Comment
Generic compound in reaction hierarchy
Inactivated form of methionine synthase (ec 2.1.1.13)

## Cross-references
PubChem: 8644
